Compound: Pantethine
KEGG compound C12661

## Properties
* Formula: C22H42N4O8S2
* Exact mass: 554.2444
* Mol weight: 554.73

## Comment
* Same as: D01234

## Cross-references
* CAS: 16816-67-4
* PubChem: 583051
* ChEBI: 181909 31959
* J-GLOBAL: J9.880I J9.893K
